Molecular mechanisms regulating maternal intestinal epithelial growth
Maternal Organ Growth: How the Adult Intestine Remodels During Pregnancy and Lactation. Tomotsune Ameku, et al. Dev Growth Differ. 2025 Dec 22;68(1). PMC12793957, F1

Molecular mechanisms regulating maternal intestinal epithelial growth. Two complementary molecular mechanisms regulating maternal intestinal epithelial growth have been described. Left: During pregnancy and lactation, the sodium‐ and proton‐sensitive transporter SGLT3a is upregulated in a subset of villus enterocytes. Rather than mediating digestion, SGLT3a non‐cell‐autonomously supports the expansion of adjacent Fgfbp1‐positive isthmus progenitors, thereby promoting villus growth. Dietary sodium supplementation in vivo can recapitulate villus expansion—supporting the functional relevance of this pathway for intestinal remodeling in the maternal state (Ameku et al. 2025). Right: Mesenchyme‐derived RANKL binds to RANK expressed in the intestinal epithelium, driving villus growth and expansion. The RANK‐RANKL interaction triggers NF‐κB signaling, which leads to the induction of anti‐apoptotic pathways and activates BMP signaling. This promotes the differentiation of intestinal epithelial cells while restricting stem cell self‐renewal (Onji et al. 2025). The interaction between SGLT3a and the RANK–RANKL pathway is currently unknown
